SynGO synapse annotation of Ppp1ca
Organism: Rattus norvegicus
Type: Gene Ontology causal activity model
Rationale: Fig.3: "Electron and light photomicrographs of PP1 immunoreactivity in the caudatoputamen. (A and B) Electron micrographs of immunoreactivity for PPla in the caudatoputamen. (A) Robust immunoreactivity for PP1a is present in dendritic spine heads (S). Weak immunoreactivity is present in dendritic shafts (D). Some axon terminals are also immunoreactive (AT). (Inset) The postsynaptic density (PSD; arrowhead) in the dendrite (D) is labeled." - "At the electron microscopic level, dendritic spine heads and spine necks were strongly immunoreactive (Fig. 3 A and B). Immunoreactivity was also observed in PSDs, but this immunoreactivity must be interpreted with caution, since immunoreaction product generated elsewhere in the spine could diffuse to the PSD and become fixed to it during osmication." - Note: the authors do only show the data from PPP1CA, but state: "Similar images are observed for PPlgamma1 (not shown).". Experimental description: "Six male Sprague-Dawley rats were transcardially perfused with 100 ml of phosphate buffer (0.1 M, pH 7..."

Annotated activities:
1. activity of Ppp1ca [electron microscopy, immunodetection assay: PMID 7724573]
   occurs in: presynapse (part of caudate-putamen) [PMID 7724573]

Gene products: Ppp1ca